Relations of Homo sapiens MIR6804 in Comparative Toxicogenomics Database, through Pathway Commons

MIR6804 is affected by sodium arsenite [PMID 34032870].